Organism: Staphylococcus saprophyticus subsp. saprophyticus ATCC 15305
Source: RegPrecise 3
Regulator type: RNA regulatory element
Size: 4 genes in 1 operons
Method: comparative genomics reconstruction; positions are relative to the first gene's start codon

Regulated operons:
Operon xpt-pbuX-guaB-guaA
  Element: TCAGTTAATAATTTA... at -360 (score 69.7)
  xpt (SSP2325): Xanthine phosphoribosyltransferase (EC 2.4.2.22)
  pbuX (SSP2324): Xanthine permease
  guaB (SSP2323): Inosine-5'-monophosphate dehydrogenase (EC 1.1.1.205)
  guaA (SSP2322): GMP synthase [glutamine-hydrolyzing] (EC 6.3.5.2)

Regulon: Purine regulon
Biological process: Purine metabolism
Effector: Adenine; Guanine
Regulator family: RF00167
Regulog: Purine - Staphylococcaceae
